Olfr1042 (MGI:MGI:3030876)
Organism: Mus musculus
Type: Gene Ontology causal activity model

Annotated activities:
- Or5al1 acts causally upstream of or within G protein-coupled receptor signaling pathway [PMID 14611657]
- Or5al1 acts causally upstream of or within sensory perception of smell [PMID 14611657]
- Or5al1 has olfactory receptor activity [PMID 14611657]
Other statements:
- Or5al1 (located in membrane) [PMID 14611657]